Curated chemical-gene interactions, Comparative Toxicogenomics Database
Organism: Bos taurus

Interactions in context:
- the compound inhibits the reaction [4-hydroxy-2-nonenal results in increased activity of CASP3 protein] (PMID 17872449)

Compound: sepiapterin (MeSH C016727)
